Pathway: peptidoglycan biosynthesis
Organism: Brucella anthropi (strain ATCC 49188 / DSM 6882 / CCUG 24695 / JCM 21032 / LMG 3331 / NBRC 15819 / NCTC 12168 / Alc 37) (Ochrobactrum anthropi)

Class: Cell wall biogenesis

Member: D-alanine--D-alanine ligase, gene ddl (Oant_1747), UniProt A6WZQ9, EC 6.3.2.4
  2 D-alanine + ATP = D-alanyl-D-alanine + ADP + phosphate + H(+) [RHEA:11224]
  Cofactors: Mg(2+), Mn(2+)
  Location: Cytoplasm
  Function: Cell wall formation.
  Evidence for the pathway: by sequence model
Member: Phospho-N-acetylmuramoyl-pentapeptide-transferase, gene mraY (Oant_1741), UniProt A6WZQ3, EC 2.7.8.13
  UDP-N-acetyl-alpha-D-muramoyl-L-alanyl-gamma-D-glutamyl-meso-2,6-diaminopimeloyl-D-alanyl-D-alanine + di-trans,octa-cis-undecaprenyl phosphate = di-trans,octa-cis-undecaprenyl diphospho-N-acetyl-alpha-D-muramoyl-L-alanyl-D-glutamyl-meso-2,6-diaminopimeloyl-D-alanyl-D-alanine + UMP [RHEA:28386]
  Cofactors: Mg(2+)
  Location: Cell inner membrane; Multi-pass membrane protein
  Function: Catalyzes the initial step of the lipid cycle reactions in the biosynthesis of the cell wall peptidoglycan: transfers peptidoglycan precursor phospho-MurNAc-pentapeptide from UDP-MurNAc-pentapeptide onto the lipid carrier undecaprenyl phosphate, yielding undecaprenyl-pyrophosphoryl-MurNAc-pentapeptide, known as lipid I.
  Evidence for the pathway: by sequence model
Member: UDP-N-acetylenolpyruvoylglucosamine reductase, gene murB (Oant_1746), UniProt A6WZQ8, EC 1.3.1.98
  UDP-N-acetyl-alpha-D-muramate + NADP(+) = UDP-N-acetyl-3-O-(1-carboxyvinyl)-alpha-D-glucosamine + NADPH + H(+) [RHEA:12248]
  Cofactors: FAD
  Location: Cytoplasm
  Function: Cell wall formation.
  Evidence for the pathway: by sequence model
Member: UDP-N-acetylmuramate--L-alanine ligase, gene murC (Oant_1745), UniProt A6WZQ7, EC 6.3.2.8
  UDP-N-acetyl-alpha-D-muramate + L-alanine + ATP = UDP-N-acetyl-alpha-D-muramoyl-L-alanine + ADP + phosphate + H(+) [RHEA:23372]
  Location: Cytoplasm
  Function: Cell wall formation.
  Evidence for the pathway: by sequence model
Member: UDP-N-acetylglucosamine--N-acetylmuramyl-(pentapeptide) pyrophosphoryl-undecaprenol N-acetylglucosamine transferase, gene murG (Oant_1744), UniProt A6WZQ6, EC 2.4.1.227
  di-trans,octa-cis-undecaprenyl diphospho-N-acetyl-alpha-D-muramoyl-L-alanyl-D-glutamyl-meso-2,6-diaminopimeloyl-D-alanyl-D-alanine + UDP-N-acetyl-alpha-D-glucosamine = di-trans,octa-cis-undecaprenyl diphospho-[N-acetyl-alpha-D-glucosaminyl-(1->4)]-N-acetyl-alpha-D-muramoyl-L-alanyl-D-glutamyl-meso-2,6-diaminopimeloyl-D-alanyl-D-alanine + UDP + H(+) [RHEA:31227]
  Location: Cell inner membrane; Peripheral membrane protein; Cytoplasmic side
  Evidence for the pathway: by sequence model
Member: Glutamate racemase, gene murI (Oant_1996), UniProt A6X0F8, EC 5.1.1.3
  L-glutamate = D-glutamate [RHEA:12813]
  Function: Provides the (R)-glutamate required for cell wall biosynthesis.
  Evidence for the pathway: by sequence model
